L-lysine biosynthesis via DAP pathway in Beijerinckia indica subsp. indica (strain ATCC 9039 / DSM 1715 / NCIMB 8712)

Class: Amino-acid biosynthesis

Sub-pathway: (S)-tetrahydrodipicolinate from L-aspartate
Step 4 of 4: 4-hydroxy-tetrahydrodipicolinate reductase, gene dapB (Bind_0132), UniProt B2IBR8, EC 1.17.1.8
  (S)-2,3,4,5-tetrahydrodipicolinate + NAD(+) + H2O = (2S,4S)-4-hydroxy-2,3,4,5-tetrahydrodipicolinate + NADH + H(+) [RHEA:35323]
  (S)-2,3,4,5-tetrahydrodipicolinate + NADP(+) + H2O = (2S,4S)-4-hydroxy-2,3,4,5-tetrahydrodipicolinate + NADPH + H(+) [RHEA:35331]
  Location: Cytoplasm
  Evidence for the pathway: by sequence model

Sub-pathway: LL-2,6-diaminopimelate from (S)-tetrahydrodipicolinate (succinylase route)
Step 1 of 3: 2,3,4,5-tetrahydropyridine-2,6-dicarboxylate N-succinyltransferase, gene dapD (Bind_3332), UniProt B2IDV9, EC 2.3.1.117
  (S)-2,3,4,5-tetrahydrodipicolinate + succinyl-CoA + H2O = (S)-2-succinylamino-6-oxoheptanedioate + CoA [RHEA:17325]
  Location: Cytoplasm
  Evidence for the pathway: by sequence model
Step 3 of 3: Succinyl-diaminopimelate desuccinylase, gene dapE (Bind_3336), UniProt B2IDW3, EC 3.5.1.18
  N-succinyl-(2S,6S)-2,6-diaminopimelate + H2O = (2S,6S)-2,6-diaminopimelate + succinate [RHEA:22608]
  Cofactors: Zn(2+), Co(2+)
  Evidence for the pathway: by sequence model

Sub-pathway: DL-2,6-diaminopimelate from LL-2,6-diaminopimelate
Step 1 of 1: Diaminopimelate epimerase, gene dapF (Bind_3404), UniProt B2IEM1, EC 5.1.1.7
  (2S,6S)-2,6-diaminopimelate = meso-2,6-diaminopimelate [RHEA:15393]
  Location: Cytoplasm
  Evidence for the pathway: by sequence model
